stizolobate synthase
Rhea reaction RHEA:21220

Enzyme classification: EC 1.13.11.29, stizolobate synthase
Equation: L-dopa + O2 = 4-(L-alanin-3-yl)-2-hydroxy-cis,cis-muconate 6-semialdehyde + H(+)
Left side:
- L-dopa [L-dopa zwitterion]: CHEBI:57504; formula C9H11NO4, charge 0; SMILES [NH3+][C@@H](Cc1ccc(O)c(O)c1)C(=O)[O-]
- O2 [dioxygen]: CHEBI:15379; formula O2, charge 0; SMILES O=O
Right side:
- 4-(L-alanin-3-yl)-2-hydroxy-cis,cis-muconate 6-semialdehyde [4-(L-alanin-3-yl)-2-hydroxy-cis,cis-muconate 6-semialdehyde(1−)]: CHEBI:57639; formula C9H10NO6, charge -1; SMILES [NH3+][C@@H](CC(=C/C=O)/C=C(/O)C(=O)[O-])C(=O)[O-]
- H(+) [hydron]: CHEBI:15378; formula H, charge 1; SMILES [H+]
Reaction SMILES (left to right): [NH3+][C@@H](CC1=CC=C(O)C(O)=C1)C(=O)[O-].O=O>>[NH3+][C@@H](CC(=C/C=O)/C=C(/O)C(=O)[O-])C(=O)[O-].[H+]
Status: approved, chemically balanced.
Gene Ontology function: GO:0050297 stizolobate synthase activity
Cross-references: MetaCyc RXN-8460; KEGG R02075

Enzymes curated in Swiss-Prot (6 proteins, 4 organisms):
- Beta vulgaris (Sugar beet): DODA1, 4,5-DOPA dioxygenase extradiol 1 (I3PFJ3; curator inference); DODA1, 4,5-DOPA dioxygenase extradiol 1 (I3PFJ9; curator inference); DODA, 4,5-DOPA dioxygenase extradiol (Q70FG7; experimental; PMID:22270561)
- Escherichia coli (strain K12): ygiD, 4,5-DOPA dioxygenase extradiol (P24197; experimental; PMID:23666480)
- Mirabilis jalapa (Garden four-o'clock): DOD, 4,5-DOPA dioxygenase extradiol (B6F0W8; experimental; PMID:19366710)
- Portulaca grandiflora (Rose moss): DODA, 4,5-DOPA dioxygenase extradiol (Q7XA48; experimental; PMID:14730069)

Literature: PMID:624278, PMID:22270561, PMID:23666480, PMID:9285, PMID:19366710, PMID:14730069
